# early growth response protein 4
KEGG ortholog K12498
Symbol: EGR4

[Functional classification]
* KEGG Orthology (KO) > Brite Hierarchies > Protein families: genetic information processing > Transcription factors
* Transcription factors > Eukaryotic type > Zinc finger > Cys2His2 SP/KLF family and related proteins

[Genes in model organisms]
* Homo sapiens (human): EGR4
* Mus musculus (house mouse): Egr4
* Rattus norvegicus (rat): Egr4
* Danio rerio (zebrafish): 797711

[References]
* O'Donovan KJ et al. The EGR family of transcription-regulatory factors: progress at the interface of molecular and systems neuroscience. Trends Neurosci 22:167-73 (1999) doi:10.1016/S0166-2236(98)01343-5
* Hadziselimovic F et al. EGR4 is a master gene responsible for fertility in cryptorchidism. Sex Dev 3:253-63 (2009) doi:10.1159/000249147
